Bacteriostatic Potential of Melatonin: Therapeutic Standing and Mechanistic Insights
Bacteriostatic Potential of Melatonin: Therapeutic Standing and Mechanistic Insights. Fang He, et al. Front Immunol. 2021;12:683879. PMC8201398, F2

The bacteriostatic mechanisms of melatonin in animals. Melatonin receptors (e.g., MT1 and MT2) play a great role in mediating the functions of melatonin. Melatonin reduces polymicrobial sepsis through MT1 and MT2, thus improving the survival rate of mice (A); notably, the mechanisms whereby melatonin exerts bacteriostatic action in vivo are tightly associated with the immune responses, for instance, melatonin inhibits NLRP3 inflammasome to alleviate acute lung injury (B); melatonin reduces pro-inflammatory cytokines, increases anti-inflammatory cytokines and improves survival through p38MAPK signaling pathway (C); melatonin blocks LPS-induced activation of NF-κB (D) and STAT1 (E), thus inhibiting the production of inflammatory factors to modulate inflammation. Likewise, suppression of inflammation also occurs when melatonin activates Nrf2, evidenced by reduced pro-inflammatory mediators (e.g., IL-1β, IL-6, NO and GM-CSF) and increased anti-inflammatory cytokine (e.g., IL-10) (F); melatonin treatment can target TLR to alleviate H. pylori-induced gastritis by promoting TLR4 and inhibiting TLR2 to regulate TGF-β1 and Foxp3 expression (G); of note, melatonin could be a therapeutic alternative agent to fight bacterial infections due to its antioxidant function. For example, melatonin signaling via MT2 promotes NCF-1 recruitment from lipid rafts to non-lipid rafts to block the ROS-mediated JNK pathway, preventing autophagic intestinal cell death (H); moreover, MT2 signaling inhibits the ROS-mediated phosphorylation of PKCδ and ERK to reduce region-specific hypermethylation in the Muc2 promoter, combating V. vulnificus infection (I). Note: plus in parentheses represents increase; and the red line represents inhibition; the black arrow indicates activation.

Text mining of the figure suggests these Homo sapiens genes: NLRP3, STAT1, TLR2, TLR4, FOXP3, MUC2
Text mining of the figure suggests these Mus musculus genes: Mt1, Mt2, Nlrp3, Stat1, Tlr2, Foxp3, Muc2
